Pathway: phylloquinone biosynthesis
Organism: Prochlorococcus marinus (strain NATL2A)

Class: Cofactor biosynthesis

Member: 1,4-dihydroxy-2-naphthoyl-CoA hydrolase, gene PMN2A_1541, UniProt Q46HJ9, EC 3.1.2.28
  1,4-dihydroxy-2-naphthoyl-CoA + H2O = 1,4-dihydroxy-2-naphthoate + CoA + H(+) [RHEA:26309]
  Function: Catalyzes the hydrolysis of 1,4-dihydroxy-2-naphthoyl-CoA (DHNA-CoA) to 1,4-dihydroxy-2-naphthoate (DHNA), a reaction involved in phylloquinone (vitamin K1) biosynthesis.
  Evidence for the pathway: by sequence model
Member: 2-succinyl-5-enolpyruvyl-6-hydroxy-3-cyclohexene-1-carboxylate synthase, gene menD (PMN2A_0043), UniProt Q46LU3, EC 2.2.1.9
  isochorismate + 2-oxoglutarate + H(+) = 5-enolpyruvoyl-6-hydroxy-2-succinyl-cyclohex-3-ene-1-carboxylate + CO2 [RHEA:25593]
  Cofactors: Mg(2+), Mn(2+), thiamine diphosphate
  Function: Catalyzes the thiamine diphosphate-dependent decarboxylation of 2-oxoglutarate and the subsequent addition of the resulting succinic semialdehyde-thiamine pyrophosphate anion to isochorismate to yield 2-succinyl-5-enolpyruvyl-6-hydroxy-3-cyclohexene-1-carboxylate (SEPHCHC).
  Evidence for the pathway: by sequence model
